MNXR176643: fatty-acyl-[acp] elongase/decarboxylase

Reaction: malonyl-CoA + Long-Chain-Acyl-ACPs = 2 CO2 + CoA + ACP + a terminal olefin
Not balanced or not checked.
Compounds:
- malonyl-CoA (MNXM1106093; chebi:57384), C24H33N7O19P3S, charge -5, SMILES CC(C)(COP(=O)([O-])OP(=O)([O-])OC[C@H]1O[C@@H](N2C=NC3=C2N=CN=C3N)[C@H](O)[C@@H]1OP(=O)([O-])[O-])[C@@H](O)C(=O)NCCC(=O)NCCSC(=O)CC(=O)[O-]
- Long-Chain-Acyl-ACPs (MNXM730373; seedM:cpd27419), C27H49N3O9PS*3, charge 0, SMILES [*]CCCCCCCCCCCCC(=O)SCCNC(=O)CCNC(=O)[C@H](O)C(C)(C)COP(=O)([O-])OC[C@H]([NH2+][*])C([*])=O
- CO2 (MNXM13; chebi:16526), CO2, charge 0, SMILES O=C=O
- CoA (MNXM727276; chebi:57287), C21H32N7O16P3S, charge -4, SMILES CC(C)(COP(=O)([O-])OP(=O)([O-])OC[C@H]1O[C@@H](N2C=NC3=C2N=CN=C3N)[C@H](O)[C@@H]1OP(=O)([O-])[O-])[C@@H](O)C(=O)NCCC(=O)NCCS
- ACP (MNXM740696; seedM:cpd11493)
- a terminal olefin (named as in the source reaction)
EC numbers: 2.3.1.-

The same reaction in each source database:
- ModelSEED rxn23514 (fatty-acyl-[acp] elongase/decarboxylase; RXN-13260.c): Malonyl-CoA + Long-Chain-Acyl-ACPs = CoA + 2 CO2 + ACP + Terminal-Olefins
